EC 1.1.1.215: gluconate 2-dehydrogenase (BRENDA) (part 2 of 2)

pH range:
- 10-12 (about half-maximal activity at pH 10 and 12, oxidation of gluconate); Acetobacter ascendens [Adachi 1978]
- 10.8-12.5 (about half-maximal activity at pH 10.8 and 12.5, oxidation of gluconate); Acetobacter pasteurianus [Chiyonobu 1976]
- 4.5-8.5 (about half-maximal activity at pH 4.5 and 8.5, reduction of ketogluconate); Acetobacter ascendens [Adachi 1978]
- 5-9.2 (about half-maximal activity at pH 5.0 and 9.2, reduction of ketogluconate); Acetobacter pasteurianus [Chiyonobu 1976]
- 8 (no activity above); Pseudomonas plecoglossicida [Wang 2019]

Temperature optimum:
- 20 °C (assay at); Cucumis sativus [Hyskova 2017]
- 25 °C (assay at); Gluconobacter frateurii, Gluconobacter oxydans [Toyama 2007, Saichana 2007]
- 35 °C; Pseudomonas plecoglossicida [Wang 2019]
- 50 °C; Acetobacter pasteurianus [Chiyonobu 1976]
- 55 °C; Acetobacter ascendens [Adachi 1978]

Temperature range:
- 35-65 °C (about half-maximal activity at 35°C and 65°C); Acetobacter ascendens [Adachi 1978]
- 40-55 °C (about half-maximal activity at 40°C and 55°C); Acetobacter pasteurianus [Chiyonobu 1976]

pI:
- 5.5 (cj0414, isoelectric focusing); Campylobacter jejuni [Pajaniappan 2008]
- 8.8 (cj0415, isoelectric focusing); Campylobacter jejuni [Pajaniappan 2008]

pH stability:
- 6 (crude and crystallized, stable in 0.01 M potassium phosphate buffer with the addition of 2-mercaptoethanol at 5°C); Gluconobacter oxydans, Acetobacter pasteurianus, Gluconacetobacter liquefaciens, Acetobacter ascendens [Ameyama 1982]
- 6 (stable for a week in the cold, increasing inactivation below and above, stable for a month or more with additional 2-mercaptoethanol); Acetobacter pasteurianus [Chiyonobu 1976]
- 6-7.5 (35% of activity left after incubation at pH 8.4 for 2 h at 30°C, no remaining activity below pH 5.2 or above pH 10.0); Brevibacterium ketosoreductum [Yum 1998a]

Thermal stability:
- 42 °C (stable for 10 min, oxidation activity); Acetobacter ascendens [Adachi 1978]
- 53 °C (stable for 10 min, reduction activity); Acetobacter ascendens [Adachi 1978]
- 55 °C (stable for 10 min); Acetobacter pasteurianus [Chiyonobu 1976]
- 55 °C (stable for 5 min, enhanced by the addition of substrate); Gluconobacter oxydans, Acetobacter pasteurianus, Gluconacetobacter liquefaciens, Acetobacter ascendens [Ameyama 1982]
- 60 °C (rapid inactivation); Acetobacter pasteurianus [Chiyonobu 1976]
- 70 °C (stable for 10 min in the presence of either 2-ketogluconate or gluconate); Acetobacter ascendens [Adachi 1978]

Stability:
- 2-ketogluconate enhances thermal and storage stability even of dilute enzyme solutions, 0.1 mg protein/l; Acetobacter ascendens [Adachi 1978]
- 2-mercaptoethanol stabilizes; Acetobacter pasteurianus [Chiyonobu 1976]
- 5-ketogluconate does not stabilize; Acetobacter ascendens [Adachi 1978]
- dialysis leads to general loss of activity; Penicillium chrysogenum [Pitt 1985]
- dialysis, stable to; Acetobacter pasteurianus [Chiyonobu 1976]
- gluconate enhances thermal and storage stability even of dilute enzyme solutions, 0.1 mg protein/l; Acetobacter ascendens [Adachi 1978]

Storage:
- -20°C, crude extract stable for up to 7 days under nitrogen; Penicillium chrysogenum [Pitt 1985]
- -20°C, stable in the presence of sulfhydryl agents and ammonium sulfate; Acetobacter pasteurianus [Chiyonobu 1976]
- 0°C, stable for at least a month in phosphate buffer; Acetobacter pasteurianus [Chiyonobu 1976]
- 5°C, stable in 0.01 M potassium phosphate buffer with the addition of 2-mercaptoethanol; Gluconobacter oxydans, Acetobacter pasteurianus, Gluconacetobacter liquefaciens, Acetobacter ascendens [Ameyama 1982]
- ammonium sulfate solution of crystalline enzyme stable for over 2 years; Acetobacter ascendens [Adachi 1978]

Organic solvents:
- Acetone (40% v/v, 32% residual activity); Pseudomonas plecoglossicida [Wang 2019]
- Ethanol (40% v/v, complete loss of activity); Pseudomonas plecoglossicida [Wang 2019]
- hexane (40% v/v, 39% residual activity); Pseudomonas plecoglossicida [Wang 2019]
- isopentanol (40% v/v, complete loss of activity); Pseudomonas plecoglossicida [Wang 2019]
- Methanol (40% v/v, complete loss of activity); Pseudomonas plecoglossicida [Wang 2019]

Crystal structure:
- purified recombinant enzyme, sitting drop vapour diffusion method, mixing of 0.001 ml of 30 mg/ml protein in 25 mM Tris/HCl, pH 8.0, 0.3 M NaCl, and 1 mM dithiothreitol, with 0.001 ml of reservoir solution containing 23% w/v PEG 3350, 0.2 M MgCl2, and 0.1 M HEPES, pH 7.0, and equilibration against 0.1 ml of reservoir solution, 20°C, X-ray diffraction structure determination and analysis at 1.64 A resolution, molecular replacement and modeling; Ketogulonicigenium vulgare [Han 2014]

Cloning:
- DNA and amino acid sequence determination and analysis, expression of wild-type and mutant large subunits; Gluconobacter frateurii [Toyama 2007]
- DNA and amino acid sequence determination and analysis, overexpression of wild-type and expression of start codon mutated enzyme in Escherichia coli strain DH5alpha; Gluconobacter oxydans [Saichana 2007]
- expressed in Escherichia coli; Escherichia coli [Yum 1998b]
- expression in Escherichia coli; Gluconobacter oxydans, Pseudomonas plecoglossicida [Rauch 2010, Wang 2019]
- expression in Saccharomyces cerevisiae; Aspergillus niger [Kuivanen 2016]
- gene ga2dh; Gluconobacter japonicus [Kataoka 2015]
- gene ga2dh, recombinant overexpression of the enzyme in Gluconobacter oxydans strain DSM2003 under the control of three promoters, PtufB, Pga2dh or Pghp0169, respectively. Recombinant strain Gluconobacter oxydans_tufB_ga2dh shows a similar growth rate to that of the control strain and displays the highest specific productivity of 2-dehydro-D-gluconate from D-gluconate, which is increased nearly twofold compared with that of the control strain during batch biotransformation, method optimization; Gluconobacter oxydans [Li 2016]
- gene gluD, clustered with gene gluE, DNA and amino acid sequence determination and analysis, recombinant expression in Saccharomyces cerevisiae strains ATCC 90845 and modified CEN.PK2, subcloning in Escherichia coli strain TOP10; Aspergillus niger [Kuivanen 2017]
- into vector pColdI; Pseudomonas fluorescens [De Werra 2009]
- mutagenized cj0414 and cj0415 alleles are introduced into Campylobacter jejuni 81-176; Campylobacter jejuni [Pajaniappan 2008]
- recombinant overexpression of C-terminally His6-tagged enzyme in Escherichia coli; Ketogulonicigenium vulgare [Han 2014]

Purification:
- affinity chromatography on Blue-Dextran Sepharose B; Acetobacter ascendens [Adachi 1978, Ameyama 1982]
- ammonium sulfate, DEAE-Toyopearl, Phenyl-Toyopearl, Blue-Sepharose, Sephacryl S-200; Brevibacterium ketosoreductum [Yum 1998a]
- His6-tagged enzyme, metal-chelate affinity chromatography; Escherichia coli [Yum 1998b]
- native enzyme 67fold from membranes and bound to FAD by solubilization with 0.1% Triton X-100, anion chromatography, and three steps of hydrophobic interaction chromatography; Gluconobacter frateurii [Toyama 2007]
- native enzyme, via ultrasonification and ultracentrifugation, phase separation, ammonium sulfate precipitation, and DEAE-Sepharose and hydroxyapatite chromatography; Pseudomonas plecoglossicida [Wang 2019]
- partial; Gluconobacter oxydans [Ameyama 1982]
- recombinant His6-tagged enzyme from Escherichia coli by nickel affinity and anion exchange chromatography, followed by gel filtration; Ketogulonicigenium vulgare [Han 2014]

Application:
- medicine (ability of Campylobacter jejuni to use gluconate as an electron donor via GADH activity is an important metabolic characteristic that is required for full colonization of avian but not mammalian hosts); Campylobacter jejuni [Pajaniappan 2008]
- synthesis (ga2dh-overexpressing strain Gluconobacter oxydans_tufB_ga2dh is a useful species for use in 2-dehydro-D-gluconate production); Gluconobacter oxydans [Li 2016]
- synthesis (pulse addition of hydrogen peroxide to synthetic media is beneficial to improve the conversion rate of glucose to 2-oxo-gluconate by 1.47fold); Gluconobacter oxydans [Zhou 2020]

Names used:
- 2-HDH; Ketogulonicigenium vulgare [Han 2014]
- 2-keto-D-gluconate-yielding D-gluconate dehydrogenase; Gluconobacter frateurii [Toyama 2007]
- 2-keto-L-gulonate reductase; Aspergillus niger [Kuivanen 2017]
- 2-ketogluconate dehydrogenase; Gluconobacter japonicus [Kataoka 2015]
- 2KGA reductase; Gluconobacter oxydans [Saichana 2007]
- 2KGR; Gluconobacter oxydans [Saichana 2007]
- FAD-GADH; Gluconobacter frateurii [Toyama 2007]
- GA2DH; Gluconobacter oxydans [Li 2016]
- GAD; Pseudomonas fluorescens [De Werra 2009]
- GADH; Gluconobacter frateurii, Campylobacter jejuni, Gluconobacter japonicus, Pseudomonas plecoglossicida [Toyama 2007, Pajaniappan 2008, Kataoka 2015, Wang 2019]
- gluconate dehydrogenase; Pseudomonas fluorescens, Campylobacter jejuni [De Werra 2009, Pajaniappan 2008]
- gluconate-2-dehydrogenase; Gluconobacter oxydans [Li 2016]
- gluconate-2-DH; Cucumis sativus [Hyskova 2017]
- GluD; Aspergillus niger [Kuivanen 2016, Kuivanen 2017]
- Gox0417; Gluconobacter oxydans [Rauch 2010]
- GOX1230; Gluconobacter oxydans [Li 2016]
- HDH; Ketogulonicigenium vulgare [Han 2014]
- L-2-hydroxyacid dehydrogenase; Ketogulonicigenium vulgare [Han 2014]
- NADP-gluconate 2-dehydrogenase; Cucumis sativus [Hyskova 2017]
- NADPH requiring 2-keto-L-gulonate reductase; Aspergillus niger [Kuivanen 2017]

References:
[Pitt 1985] Pitt, D.; Mosley, M.J. Enzymes of gluconate metabolism and glycolysis in Penicillium notatum (1985), Antonie van Leeuwenhoek, 51, 353-364.
[Chiyonobu 1976] Chiyonobu, T.; Shinagawa, E.; Adachi, O.; Ameyama, M. Purification, crystallization and properties of 2-ketogluconate reductase from Acetobacter rancens (1976), Agric. Biol. Chem., 40, 175-184.
[Adachi 1978] Adachi, O.; Chiyonobu, T.; Shinagawa, E.; Matsushita, K.; Ameyama, M. Crystalline 2-ketogluconate reductase from Acetobacter ascendens, the second instance of crystalline enzyme in genus Acetobacter (1978), Agric. Biol. Chem., 42, 2057-2062.
[Ameyama 1982] Ameyama, M.; Adachi, O. 2-keto-D-Gluconate reductase from acetic acid bacteria (1982), Methods Enzymol., 89, 203-210.
[Yum 1998a] Yum, D-Y.; Bae, S-S.; Pan, J-G. Purification and characterization of the 2-ketoaldonate reductase from Brevibacterium ketosoreductum ATCC21914 (1998), Biosci. Biotechnol. Biochem., 62, 154-156.
[Yum 1998b] Yum, D-Y.; Lee, B-Y.; Hahm, D-H.; Pan, J-G. The yiaE gene, located at 80.1 minutes on the Escherichia coli chromosome, encodes a 2-ketoaldonate reductase (1998), J. Bacteriol., 180, 5984-5988.
[Toyama 2007] Toyama, H.; Furuya, N.; Saichana, I.; Ano, Y.; Adachi, O.; Matsushita, K. Membrane-bound, 2-keto-D-gluconate-yielding D-gluconate dehydrogenase from Gluconobacter dioxyacetonicus IFO 3271: molecular properties and gene disruption (2007), Appl. Environ. Microbiol., 73, 6551-6556.
[Saichana 2007] Saichana, I.; Ano, Y.; Adachi, O.; Matsushita, K.; Toyama, H. Preparation of enzymes required for enzymatic quantification of 5-keto-D-gluconate and 2-keto-D-gluconate (2007), Biosci. Biotechnol. Biochem., 71, 2478-2486.
[De Werra 2009] De Werra, P.; Pechy-Tarr, M.; Keel, C.; Maurhofer, M. Role of gluconic acid production in the regulation of biocontrol traits of Pseudomonas fluorescens CHA0 (2009), Appl. Environ. Microbiol., 75, 4162-4174.
[Pajaniappan 2008] Pajaniappan, M.; Hall, J.E.; Cawthraw, S.A.; Newell, D.G.; Gaynor, E.C.; Fields, J.A.; Rathbun, K.M.; Agee, W.A.; Burns, C.M.; Hall, S.J.; Kelly, D.J.; Thompson, S.A. A temperature-regulated Campylobacter jejuni gluconate dehydrogenase is involved in respiration-dependent energy conservation and chicken colonization (2008), Mol. Microbiol., 68, 474-491.
[Rauch 2010] Rauch, B.; Pahlke, J.; Schweiger, P.; Deppenmeier, U. Characterization of enzymes involved in the central metabolism of Gluconobacter oxydans (2010), Appl. Microbiol. Biotechnol., 88, 711-718.
[Kataoka 2015] Kataoka, N.; Matsutani, M.; Yakushi, T.; Matsushita, K. Efficient production of 2,5-diketo-D-gluconate via heterologous expression of 2-ketogluconate dehydrogenase in Gluconobacter japonicus (2015), Appl. Environ. Microbiol., 81, 3552-3560.
[Li 2016] Li, K.; Mao, X.; Liu, L.; Lin, J.; Sun, M.; Wei, D.; Yang, S. Overexpression of membrane-bound gluconate-2-dehydrogenase to enhance the production of 2-keto-D-gluconic acid by Gluconobacter oxydans (2016), Microb. Cell Fact., 15, 121.
[Kuivanen 2016] Kuivanen, J.; Sugai-Guerios, M.H.; Arvas, M.; Richard, P. A novel pathway for fungal D-glucuronate catabolism contains an L-idonate forming 2-keto-L-gulonate reductase (2016), Sci. Rep., 6, 26329.
[Han 2014] Han, X.; Xiong, X.; Hu, X.; Li, M.; Zhang, W.; Liu, X. Crystallization and structural analysis of 2-hydroxyacid dehydrogenase from Ketogulonicigenium vulgare (2014), Biotechnol. Lett., 36, 295-300 .
[Wang 2019] Wang, D.M.; Sun, L.; Sun, W.J.; Cui, F.J.; Gong, J.S.; Zhang, X.M.; Shi, J.S.; Xu, Z.H. A membrane-bound gluconate dehydrogenase from 2-keto-D-gluconic acid industrial producing strain Pseudomonas plecoglossicida JUIM01 Purification, characterization, and gene identification (2019), Appl. Biochem. Biotechnol., 188, 897-913 .
[Kuivanen 2017] Kuivanen, J.; Arvas, M.; Richard, P. Clustered genes encoding 2-keto-L-gulonate reductase and L-idonate 5-dehydrogenase in the novel fungal D-glucuronic acid pathway (2017), Front. Microbiol., 8, 225 .
[Hyskova 2017] Hyskova, V.; Pliskova, V.; Cerveny, V.; Ryslava, H. NADP-dependent enzymes are involved in response to salt and hypoosmotic stress in cucumber plants (2017), Gen. Physiol. Biophys., 36, 247-258 .
[Zhou 2020] Zhou, X.; Shen, Y.; Xu, Y.; Balan, V. Directing cell catalysis of glucose to 2-keto-D-gluconic acid using Gluconobacter oxydans NL71 (2020), Process Biochem., 94, 365-369 .